Kinetic measurements of one enzymatic reaction
Bos taurus: xanthine dehydrogenase (EC 1.17.1.4), XDH (P80457). Source: Milk xanthine oxidase type D (dehydrogenase) and type O (oxidase). Purification, interconversion and some properties (PMID 4352904).
  - forward direction; tissue milk; rate law Michaelis-Menten; pH 8.1, 25 °C; Km(Xanthine) 0.0121 M
  - forward direction; tissue milk; rate law Michaelis-Menten; pH 8.1, 25 °C; Km(NAD+) 0.0153 M
  - forward direction; tissue milk; rate law Competitive product inhibition; pH 8.1, 25 °C; Km(NAD+) 0.0338 M, Ki(NADH) 2.58e-06 M, concentration(NADH) 0.005 M
  - forward direction; tissue milk; rate law Competitive product inhibition; pH 8.1, 25 °C; Km(NAD+) 0.1334 M, Ki(NADH) 2.59e-06 M, concentration(NADH) 0.02 M
Glycine max: xanthine dehydrogenase (EC 1.17.1.4). Source: Soybean nodule xanthine dehydrogenase: a kinetic study (PMID 6573870).
  - forward direction; tissue nodule; rate law Ping Pong; pH 7.5, 25 °C; Km(Xanthine) 5e-06 ± 6e-07 M, Km(NAD+) 1.25e-05 ± 2.5e-06 M, concentration(NAD+) 0 to 0.0005 M, concentration(Xanthine) 0 to 5e-05 M
  - forward direction; tissue nodule; rate law Ping Pong; pH 7, 25 °C; concentration(Xanthine) 0.0001 M, Km(NAD+) 6.3e-06 M, concentration(NAD+) 0 to 0.0005 M
  - forward direction; tissue nodule; rate law Ping Pong; pH 8, 25 °C; concentration(Xanthine) 0.0001 M, Km(NAD+) 1.1e-05 M, concentration(NAD+) 0 to 0.0005 M
  - forward direction; tissue nodule; rate law Ping Pong; pH 9, 25 °C; Km(NAD+) 6.5e-06 M, concentration(Xanthine) 0.001 M, concentration(NAD+) 0 to 0.0005 M
  - forward direction; tissue nodule; rate law Ping Pong; pH 9.9, 25 °C; concentration(Xanthine) 0.001 M, concentration(NAD+) 0 to 0.0005 M, Km(NAD+) 1.7e-05 M
  - forward direction; tissue nodule; rate law Ping Pong; pH 6, 25 °C; Km(Xanthine) 5.1e-06 M, concentration(Xanthine) 0 to 0.0001 M, concentration(NAD+) 0.0005 M, Km(Xanthine) 4.9e-06 M
  - forward direction; tissue nodule; rate law Ping Pong; pH 7, 25 °C; Km(Xanthine) 4.5e-06 M, Km(Xanthine) 5.8e-06 M, concentration(Xanthine) 0 to 0.0001 M, concentration(NAD+) 0.0005 M
  - forward direction; tissue nodule; rate law Ping Pong; pH 8, 25 °C; concentration(NAD+) 0.0005 M, Km(Xanthine) 7e-06 M, Km(Xanthine) 3.2e-05 M, concentration(Xanthine) 0 to 0.0001 M
  - forward direction; tissue nodule; rate law Ping Pong; pH 8.9, 25 °C; concentration(Xanthine) 0 to 0.0001 M, Km(Xanthine) 0.000116 M, Km(Xanthine) 3.9e-06 M, concentration(NAD+) 0.0005 M
  - forward direction; tissue nodule; rate law Ping Pong; pH 9, 25 °C; Km(Xanthine) 0.000137 M, Km(Xanthine) 4.4e-06 M, concentration(Xanthine) 0 to 0.0001 M, concentration(NAD+) 0.0005 M
  - forward direction; tissue nodule; rate law Ping Pong; pH 9.9, 25 °C; concentration(Xanthine) 0 to 0.0001 M, Km(Xanthine) 0.000397 M, Km(Xanthine) 1.3e-06 M, concentration(NAD+) 0.0005 M
  - forward direction; tissue nodule; rate law Product inhibition; pH 7.5, 25 °C; concentration(Xanthine) 5e-05 M, Ki(Urate) 0.00045 M, concentration(NAD+) 2e-05 to 0.0005 M, concentration(Urate) 0 to 0.0008 M
  - forward direction; tissue nodule; rate law Dead-end inhibition; pH 7.5, 25 °C; concentration(Xanthine) 1e-05 to 5e-05 M, concentration(NAD+) 0.0005 M, Ki(Urate) 0.00018 M, concentration(Urate) 0 to 0.0008 M
  - forward direction; tissue nodule; rate law Product inhibition; pH 7.5, 25 °C; concentration(NAD+) 0.0005 M, Ki(NADH) 5e-05 M, concentration(Xanthine) 1e-05 to 5e-05 M, concentration(NADH) 0 to 0.00016 M
  - forward direction; tissue nodule; rate law Dead-end inhibition; pH 7.5, 25 °C; concentration(NAD+) 2e-05 to 0.0005 M, Ki(NADH) 2.2e-05 M, concentration(Xanthine) 5e-05 M, concentration(NADH) 0 to 4e-05 M
Rhodobacter capsulatus: xanthine dehydrogenase (EC 1.17.1.4), xdhA (O54050), xdhB (O54051), xdhC (Q9X7K2). Source: The role of active site glutamate residues in catalysis of Rhodobacter capsulatus xanthine dehydrogenase (PMID 15265866).
  - forward direction
  values for wildtype, pH 7.8, 25.0 °C: Km(NAD+) 0.000103 M, Km(Xanthine) 6.45e-05 M, kcat(NAD+) 108 s^-1, kcat(Xanthine) 108 s^-1
  values for mutant E232A, pH 7.8, 25.0 °C: Km(Xanthine) 0.000163 M, kcat(Xanthine) 4.4 s^-1
Rhodobacter capsulatus: xanthine dehydrogenase (EC 1.17.1.4), xdhB (O54051), xdhA (O54050), xdhC (Q9X7K2). Source: The role of active site glutamate residues in catalysis of Rhodobacter capsulatus xanthine dehydrogenase (PMID 15265866).
  - forward direction
  values for wildtype, pH 7.8, 25.0 °C: Km(NAD+) 0.000103 M, Km(Xanthine) 6.45e-05 M, kcat(NAD+) 108 s^-1, kcat(Xanthine) 108 s^-1
  values for mutant E232A, pH 7.8, 25.0 °C: Km(Xanthine) 0.000163 M, kcat(Xanthine) 4.4 s^-1
Rhodobacter capsulatus: xanthine dehydrogenase (EC 1.17.1.4), xdhB (O54051), xdhC (Q9X7K2), xdhA (O54050). Source: The role of active site glutamate residues in catalysis of Rhodobacter capsulatus xanthine dehydrogenase (PMID 15265866).
  - forward direction
  values for wildtype, pH 7.8, 25.0 °C: Km(NAD+) 0.000103 M, Km(Xanthine) 6.45e-05 M, kcat(NAD+) 108 s^-1, kcat(Xanthine) 108 s^-1
  values for mutant E232A, pH 7.8, 25.0 °C: Km(Xanthine) 0.000163 M, kcat(Xanthine) 4.4 s^-1
Rhodobacter capsulatus: xanthine dehydrogenase (EC 1.17.1.4), xdhC (Q9X7K2), xdhA (O54050), xdhB (O54051). Source: The role of active site glutamate residues in catalysis of Rhodobacter capsulatus xanthine dehydrogenase (PMID 15265866).
  - forward direction; recombinant; pH 7.8, 25 °C; Km(NAD+) 0.000103 M, kcat 108 s^-1, Km(Xanthine) 6.45e-05 ± 9e-07 M, concentration(Xanthine) 0 to 0.001 M, concentration(NAD+) 0 to 0.001 M

Reaction: NAD+ + H2O + Xanthine <-> NADH + H+ + Urate (SABIO-RK)